A pathway in Bos taurus.

Interactions:
- RPS6KA2 -> RPS6

Also drawn, without a connecting line: Large (60S) Subunit (RPL37A, RPL10A, RPL8, RPL3, RPL3L, RPL9, RPL12, RPLP2, RPLP1, RPL13A, RPL23, RPL27A, MRPL19, RPL17, RPL23A, RPL26, RPL35, RPL7, RPL4, RPL6 (LOC618220), RPL7A, RPL13, RPL14, RPL15 (LOC101903301), RPL18A, RPL18, RPL19, RPL21, RPL22, RPL24, RPL27, RPL28, RPL29, RPL31, RPL32, RPL34, RPL35A, RPL36, RPL37, RPL38, RPL39, UBA52, RPL41, RPL36A, RPLP0, RPL11, RPL5, RPL10, RPL30)

Genes and proteins (86): RPL37A, RPL10A, RPL8, RPL3, RPL3L, RPL9, RPL12, RPLP2, RPLP1, RPL13A, RPL23, RPL27A, MRPL19, RPL17, RPL23A, RPL26, RPL35, RPL7, RPL4, LOC618220, RPL7A, RPL13, RPL14, LOC101903301, RPL18A, RPL18, RPL19, RPL21, RPL22, RPL24, RPL27, RPL28, RPL29, RPL31, RPL32, RPL34, RPL35A, RPL36, RPL37, RPL38, RPL39, UBA52, RPL36A, RPSA, RPS3, RPS9, RPS5, RPS15A, RPS16, RPS20, RPS14, RPS23, RPS29, LOC504858, RPS11, RPS15, RPS3A, RPS4X, RPS4Y1, RPS6, RPS7, RPS8, RPS10, RPS12, RPS17, RPS19, RPS21, RPS24, RPS25, RPS26, RPS27A, RPS28, FAU, RPLP0, RPS6KA2, RPS6KA1, RPS6KA3, RPS6KA6, RPL11, RPL5, RPS6KB1, RPL10, RPL30, RPS2, RPS18, RPS6KB2

This is the pathway: Cytoplasmic ribosomal proteins
Organism: Bos taurus. WikiPathways WP1071.
This pathway was inferred from Homo sapiens pathway WP477 with a 96.0% conversion rate.
Classified as: ribosome biogenesis pathway

The contents of this pathway represents the ribosomal proteins involved in translation.

Notes on components:
- RPL12: Also known as L16e. E. coli L11.
- RPLP2: E. coli L7/L12
- RPLP1: E. coli L7/L12
- RPL4: also known as L1e. No E. coli homologue
- RPL32: Also known as S22e.
- RPS3A: No E. coli homologue
- RPS4 (RPS4X): No E. coli homologue
- RPS4Y1: No E. coli homologue
- RPS6: No E. coli homologue
- RPS7: No E. coli homologue
- RPS8: No E. coli homologue
- RPS10: No E. coli homologue
- RPS12: No E. coli homologue
- RPS17: No E. coli homologue
- RPS19: No E. coli homologue
- RPS21: No E. coli homologue
- RPS24: Also known as L33e. No E. coli homologue.
- RPS25: No E. coli homologue
- RPS26: No E. coli homologue
- RPS27 (RPS25): No E. coli homologue
- RPS27A: No E. coli homologue
- RPS28: No E. coli homologue
- FAU: No E. coli homologue
- RPL30: Also known as L25e.